Kinetic measurements of one enzymatic reaction
Ruta graveolens: acridone synthase (EC 2.3.1.159), ACS2 (Q9FSC0). Source: Expanding the biosynthetic repertoire of plant type III polyketide synthases by altering starter molecule specificity (PMID 11959984).
  - forward direction; recombinant; pH 7, 25 °C; kcat 0.001333 s^-1, Km(3-Coumaroyl-CoA) 1.47e-05 M, concentration(Malonyl-CoA) 0.0005 M, concentration(3-Coumaroyl-CoA) 5e-07 to 0.00018 M, kcat/Km(3-Coumaroyl-CoA) 89.6 M^-1 s^-1

Reaction: 3 Malonyl-CoA + 3-Coumaroyl-CoA <-> Unknown + 4 Coenzyme A + 3 CO2 (SABIO-RK)